Organism: Actinobacillus pleuropneumoniae serotype 5b (strain L20)

Member: D-alanine--D-alanine ligase, gene ddl (APL_0020), UniProt A3MY92, EC 6.3.2.4
  2 D-alanine + ATP = D-alanyl-D-alanine + ADP + phosphate + H(+) [RHEA:11224]
  Cofactors: Mg(2+), Mn(2+)
  Location: Cytoplasm
  Function: Cell wall formation.
  Evidence for the pathway: by sequence model
Member: Phospho-N-acetylmuramoyl-pentapeptide-transferase, gene mraY (APL_0015), UniProt A3MY87, EC 2.7.8.13
  UDP-N-acetyl-alpha-D-muramoyl-L-alanyl-gamma-D-glutamyl-meso-2,6-diaminopimeloyl-D-alanyl-D-alanine + di-trans,octa-cis-undecaprenyl phosphate = di-trans,octa-cis-undecaprenyl diphospho-N-acetyl-alpha-D-muramoyl-L-alanyl-D-glutamyl-meso-2,6-diaminopimeloyl-D-alanyl-D-alanine + UMP [RHEA:28386]
  Cofactors: Mg(2+)
  Location: Cell inner membrane; Multi-pass membrane protein
  Evidence for the pathway: by sequence model
Member: UDP-N-acetylglucosamine 1-carboxyvinyltransferase, gene murA (APL_1286), UniProt A3N1T6, EC 2.5.1.7
  phosphoenolpyruvate + UDP-N-acetyl-alpha-D-glucosamine = UDP-N-acetyl-3-O-(1-carboxyvinyl)-alpha-D-glucosamine + phosphate [RHEA:18681]
  Location: Cytoplasm
  Evidence for the pathway: by sequence model
Member: UDP-N-acetylmuramate--L-alanine ligase, gene murC (APL_0019), UniProt A3MY91, EC 6.3.2.8
  UDP-N-acetyl-alpha-D-muramate + L-alanine + ATP = UDP-N-acetyl-alpha-D-muramoyl-L-alanine + ADP + phosphate + H(+) [RHEA:23372]
  Location: Cytoplasm
  Evidence for the pathway: by sequence model
Member: UDP-N-acetylmuramoyl-L-alanyl-D-glutamate--2,6-diaminopimelate ligase, gene murE (APL_0013), UniProt A3MY85, EC 6.3.2.13
  UDP-N-acetyl-alpha-D-muramoyl-L-alanyl-D-glutamate + meso-2,6-diaminopimelate + ATP = UDP-N-acetyl-alpha-D-muramoyl-L-alanyl-gamma-D-glutamyl-meso-2,6-diaminopimelate + ADP + phosphate + H(+) [RHEA:23676]
  Cofactors: Mg(2+)
  Location: Cytoplasm
  Evidence for the pathway: by sequence model
Member: UDP-N-acetylglucosamine--N-acetylmuramyl-(pentapeptide) pyrophosphoryl-undecaprenol N-acetylglucosamine transferase, gene murG (APL_0018), UniProt A3MY90, EC 2.4.1.227
  di-trans,octa-cis-undecaprenyl diphospho-N-acetyl-alpha-D-muramoyl-L-alanyl-D-glutamyl-meso-2,6-diaminopimeloyl-D-alanyl-D-alanine + UDP-N-acetyl-alpha-D-glucosamine = di-trans,octa-cis-undecaprenyl diphospho-[N-acetyl-alpha-D-glucosaminyl-(1->4)]-N-acetyl-alpha-D-muramoyl-L-alanyl-D-glutamyl-meso-2,6-diaminopimeloyl-D-alanyl-D-alanine + UDP + H(+) [RHEA:31227]
  Location: Cell inner membrane; Peripheral membrane protein; Cytoplasmic side
  Function: Cell wall formation. Catalyzes the transfer of a GlcNAc subunit on undecaprenyl-pyrophosphoryl-MurNAc-pentapeptide (lipid intermediate I) to form undecaprenyl-pyrophosphoryl-MurNAc-(pentapeptide)GlcNAc (lipid intermediate II).
  Evidence for the pathway: by sequence model
Member: Glutamate racemase, gene murI (APL_1841), UniProt A3N3D7, EC 5.1.1.3
  L-glutamate = D-glutamate [RHEA:12813]
  Evidence for the pathway: by sequence model

Pathway: peptidoglycan biosynthesis (cell wall biogenesis) in Actinobacillus pleuropneumoniae serotype 5b (strain L20).
